Compound: Succinylproline
KEGG compound C11711
Also called: Succinyl-L-proline

Properties
* Formula: C9H13NO5
* Exact mass: 215.0794
* Mol weight: 215.20

Pathways
* Renin-angiotensin system inhibitors (map07217)

Cross-references
* CAS: 63250-32-8
* PubChem: 13876
* NIKKAJI: J1.817.087F
